Organism: Homo sapiens
Source: miRTarBase
Content: experimentally tested microRNA to target interactions; genes are those of the organism named

Weak evidence from HITS-CLIP, PMID 23313552 (1):
ARHGEF18

Weak evidence from PAR-CLIP, PMID 23446348 (1):
POU3F3

Weak evidence from PAR-CLIP, PMID 23592263 (1):
MCL1

microRNA: hsa-miR-1469
